Maintaining endoplasmic reticulum (ER) homeostasis and the ATPase cycle of BiP
Role of the HSP70 Co-Chaperone SIL1 in Health and Disease. Viraj P. Ichhaporia, et al. Int J Mol Sci. 2021 Feb;22(4):1564. PMC7913895, Figure 1

Maintaining endoplasmic reticulum (ER) homeostasis and the ATPase cycle of BiP. Nascent secretory pathway proteins enter the ER in an unfolded state and immediately encounter the ER-resident molecular chaperones, such as the heat shock protein chaperones, BiP, GRP94, and GRP170, as well as the lectin chaperones, Calnexin and Calreticulin. Both of these chaperone families and their associated machineries together ensure that the nascent proteins fold correctly, upon which they can continue their journey along the secretory pathway to their final destination. However, proteins can fail to mature properly. These aberrant proteins are recognized by the same molecular chaperones and retrotranslocated to the cytosol for degradation by the 26S proteasome in a process called ER-associated degradation (ERAD). Aberrantly folded proteins can also be cleared by the autophagy–lysosomal system. (Inset) BiP depends on ATP-induced conformational changes to participate in multiple ER functions. BiP’s ATPase cycle is regulated by two families of co-chaperones, ER-localized DnaJ-like proteins (ERdjs) and nucleotide exchange factors (NEFs). ERdjs enable BiP to associate with its client proteins stably. However, proteins must be released from BiP in order to fold, a process mediated by NEFs, such as SIL1 and GRP170. The released clients can then fold, undergo protein maturation, and traverse the secretory pathway. Created with BioRender.com.
